Pathway: glycine biosynthesis
Organism: Brucella melitensis biotype 1 (strain ATCC 23456 / CCUG 17765 / NCTC 10094 / 16M)

Class: Amino-acid biosynthesis

Sub-pathway: glycine from L-serine
Step 1 of 1: Serine hydroxymethyltransferase, gene glyA (BMEI1192/BMEI1191), UniProt Q8YGG7, EC 2.1.2.1
  (6R)-5,10-methylene-5,6,7,8-tetrahydrofolate + glycine + H2O = (6S)-5,6,7,8-tetrahydrofolate + L-serine [RHEA:15481]
  Cofactors: pyridoxal 5'-phosphate
  Location: Cytoplasm
  Function: Catalyzes the reversible interconversion of serine and glycine with tetrahydrofolate (THF) serving as the one-carbon carrier. This reaction serves as the major source of one-carbon groups required for the biosynthesis of purines, thymidylate, methionine, and other important biomolecules. Also exhibits THF-independent aldolase activity toward beta-hydroxyamino acids, producing glycine and aldehydes, via a retro-aldol mechanism.
  Evidence for the pathway: by sequence model
